S-adenosyl-L-methionine biosynthesis in Pseudoalteromonas translucida (strain TAC 125)

Class: Amino-acid biosynthesis

Sub-pathway: S-adenosyl-L-methionine from L-methionine
Step 1 of 1: S-adenosylmethionine synthase, gene metK (PSHAa0670), UniProt Q3IDQ1, EC 2.5.1.6
  L-methionine + ATP + H2O = S-adenosyl-L-methionine + phosphate + diphosphate [RHEA:21080]
  Cofactors: Mg(2+), K(+)
  Location: Cytoplasm
  Function: Catalyzes the formation of S-adenosylmethionine (AdoMet) from methionine and ATP. The overall synthetic reaction is composed of two sequential steps, AdoMet formation and the subsequent tripolyphosphate hydrolysis which occurs prior to release of AdoMet from the enzyme.
  Evidence for the pathway: by sequence model
